Pathway figure: Model PAS kinase activation and function in S
Paper: Regulation and function of yeast PAS kinase. Julianne H. Grose, et al. Cell Cycle. ;8(12):1824-1832. PMC4827607, F2
Candidate Homo sapiens genes, from OCR of the figure and alias matching: PRKAB2, PRKAB1, TAOK1, PRKAG1, PRKAG2, PRKAA2, PRKAA1, UGP2, SEZ6L2, PRKAG3

Caption: A model PAS kinase activation and function in S. cerevisiae. Autoinhibited PAS kinase can be activated by either growth on nonfermentative carbon sources or by cell integrity stress. The activation of PAS kinase by nonfermenative carbon source requires the Snf1 protein and may involve the production of a regulatory metabolite (star), while the cell integrity stress pathway can be activated by a range of cell wall or cell membrane perturbing agents as well as by overexpression of Wsc1. Activated PAS kinase then phosphorylates Ugp1, which leads to increased cell wall glucan biosynthesis at the expense of glycogen biosynthesis.
